SynGO synapse annotation of Capn2
GO-CAM causal activity model. Organism: Mus musculus.
Rationale: Figure 8: BDNF-induced calpain activation was also monitored by Western blot analysis of spectrin breakdown product (SBDP), the truncated form of α-spectrin that is specifically generated by calpain-dependent cleavage (Saido et al., 1994). Neuronal cultures were incubated with BDNF or EGF for 60 min in the presence or absence of the MAPK pathway inhibitor PD98059. BDNF or EGF treatment of neurons increased SBDP accumulation, an effect that was blocked by pretreatment with PD98059. Figure 9: BDNF treatment increased serine phosphorylation of immunoprecipitated m-calpain (Fig. 9B). However, the low levels of μ-calpain did not allow determining potential changes in μ-calpain phosphorylation. Treatment with PD98059 alone resulted in decreased levels of serine-phosphorylated m-calpain, suggesting that m-calpain was constitutively phosphorylated by MAP kinase. "In conclusion, our results demonstrate that m-calpain is rapidly activated in dendrites and dendritic spines by BDNF as a result of MAP kinase-mediated phosphorylation and participates in cytoskeletal reorganization". Experimental description: M&M: "Whole cerebral neocortex of embryonic day 18-19 rats (Sprague Dawley) or hippocampi of embryonic day 18 mice (BALB/c) were digested with trypsin before mechanical dissociation and plating" In vitro analysis was performed using purified rat m-calpain (0.5 μm; Calbiochem), the FRET substrate (100 μm), and CaCl2 (5 mm) in 50 μl calpain buffer (in mm: 50 Tris, 150 NaCl, and 1 EDTA, pH 7.5) inside a 10 mm UV quartz cuvette at room temperature and using a HORIBA Jobin Yvon FluoroMax-3 spectrofluorometer.
Gene products: Capn2

Annotated activities:
1. activity of Capn2 [cell fractionation, cell-based assay, direct assay, over expression analysis, pharmacological assay, qualitative western immunoblotting: PMID 20089917]
   part of: protein catabolic process at postsynapse [PMID 20089917]